Hcn4 (MGI:MGI:1298209)
GO-CAM causal activity model. Organism: Mus musculus.

Annotated activities:
- Hcn4 has intracellularly cAMP-activated cation channel activity [mutant phenotype: PMID 14657344]
- Hcn4 acts causally upstream of or within in utero embryonic development [mutant phenotype: PMID 14657344]
- Hcn4 acts causally upstream of or within regulation of heart contraction [mutant phenotype: PMID 14657344]
- Hcn4 acts causally upstream of or within monoatomic cation transport [mutant phenotype: PMID 14657344]
- Hcn4 has protein binding; input Cav3; occurs in heart [physical interaction: PMID 19238754]
- Hcn4 has protein binding; input Pex5l [physical interaction: PMID 15564593]
Other statements:
- Hcn4 (located in axon) [direct assay: PMID 23172916]